Curated chemical-gene interactions, Comparative Toxicogenomics Database
Organism: Rattus norvegicus

Interactions in context:
- [COL2A1 protein co-treated with Freund's Adjuvant] results in decreased abundance of the compound (PMID 24709313)
- Dexamethasone inhibits the reaction [[COL2A1 protein co-treated with Freund's Adjuvant] results in decreased abundance of the compound] (PMID 24709313)
- [geniposide co-treated with phellodendrine co-treated with magnoflorine co-treated with Chlorogenic Acid co-treated with crocin co-treated with Flavonoids co-treated with Berberine Alkaloids] inhibits the reaction [[COL2A1 protein co-treated with Freund's Adjuvant] results in decreased abundance of the compound] (PMID 24709313)
- huang-lien-chieh-tu-tang inhibits the reaction [[COL2A1 protein co-treated with Freund's Adjuvant] results in decreased abundance of the compound] (PMID 24709313)

Effects on cell and tissue processes:
- [methylmercuric chloride affects amino acid biosynthetic process] which results in decreased abundance of the compound, in Feces (PMID 31918252)
- [paclobutrazol affects amino acid metabolic process] which results in decreased abundance of the compound, in Serum (PMID 35298131)
- [Cisplatin affects regulation of metabolic process] which results in decreased abundance of the compound, in Urine (PMID 31926187)
- [Copper Sulfate affects regulation of metabolic process] which results in decreased abundance of the compound, in Feces (PMID 32027963)

Compound: phenylpyruvic acid (MeSH C031606)
